SPB4 (SGD:S000001894)
Organism: Saccharomyces cerevisiae S288C
Type: Gene Ontology causal activity model

Annotated activities:
- SPB4 has RNA helicase activity [sequence similarity: PMID 2408148]
- SPB4 acts in maturation of LSU-rRNA [mutant phenotype: PMID 2408148]
- SPB4 acts in assembly of large subunit precursor of preribosome [mutant phenotype: PMID 22735702]
- SPB4 acts in ribosomal large subunit assembly [mutant phenotype: PMID 21825077]
Other statements:
- SPB4 (located in nucleolus) [high throughput direct assay: PMID 14562095]
- SPB4 (located in nucleoplasm) [direct assay: PMID 9769101]
- SPB4 (part of 90S preribosome) [direct assay: PMID 21825077]
- SPB4 (part of preribosome, large subunit precursor) [direct assay: PMID 22735702]